Curated chemical-gene interactions, Comparative Toxicogenomics Database
Organism: Mus musculus

The compound results in increased expression of protein:
- Fmr1, Reln (PMID 21490592)

Interactions in context:
- GNAT2 results in increased susceptibility to the compound (PMID 22970106)
- MTHFR results in increased susceptibility to the compound (PMID 21490592)
- PDE6G results in increased susceptibility to the compound (PMID 22970106)

Compound: Vigabatrin (MeSH D020888)
